Pathway figure: A schematic pathway for the modification of core-shell silica particles with HKUST-1 crystals
Paper: Functional Metal Organic Framework/SiO2 Nanocomposites: From Versatile Synthesis to Advanced Applications. Mengyu Ma, et al. Polymers (Basel). 2019 Nov;11(11):1823. PMC6918186, F4
Candidate Homo sapiens genes, from OCR of the figure and alias matching: BTC

Caption: A schematic pathway for the modification of core-shell silica particles with HKUST-1 crystals. Reproduced from from [], with permission from Springer, 2014.
